ALC regulon
Arabidopsis thaliana, AGRIS AtRegNet

Regulator gene: AT5G67110, basic helix-loop-helix (bHLH) DNA-binding superfamily protein

Targets (1):
- HAK5 (AT4G13420), high affinity K+ transporter 5: direct, Unknown et al., PMID 23825216
